cyclohexene oxide
Mus musculus, Comparative Toxicogenomics Database, MeSH C007193

Interactions in context:
- [cyclohexene oxide results in decreased activity of EPHX1 protein] which results in decreased susceptibility to 9,10-Dimethyl-1,2-benzanthracene (PMID 17204581)
